MNXR192900: L-alanine--[L-alanyl-carrier protein] ligase

Reaction: L-alanine + a holo [ClbB polyketide synthase] + ATP = an L-alanyl-[ClbB polyketide synthase] + diphosphate + AMP
Mass and charge balanced.
Compounds:
- L-alanine (MNXM1105732; chebi:57972), C3H7NO2, charge 0, SMILES C[C@H]([NH3+])C(=O)[O-]
- a holo [ClbB polyketide synthase] (MNXM1134222; metacycM:ClbB-PKS), C14H25N3O8PS*2, charge -1, SMILES [*]N[C@@H](COP(=O)([O-])OCC(C)(C)[C@@H](O)C(=O)NCCC(=O)NCCS)C([*])=O
- ATP (MNXM3; chebi:30616), C10H12N5O13P3, charge -4, SMILES NC1=NC=NC2=C1N=CN2[C@@H]1O[C@H](COP(=O)([O-])OP(=O)([O-])OP(=O)([O-])[O-])[C@@H](O)[C@H]1O
- an L-alanyl-[ClbB polyketide synthase] (MNXM1133965; metacycM:Ala-ClbB-PKS), C17H31N4O9PS*2, charge 0, SMILES [*]N[C@@H](COP(=O)([O-])OCC(C)(C)[C@@H](O)C(=O)NCCC(=O)NCCSC(=O)[C@H](C)[NH3+])C([*])=O
- diphosphate (MNXM11; chebi:33019), HO7P2, charge -3, SMILES [H]OP(=O)([O-])OP(=O)([O-])[O-]
- AMP (MNXM728294; chebi:456215), C10H12N5O7P, charge -2, SMILES NC1=NC=NC2=C1N=CN2[C@@H]1O[C@H](COP(=O)([O-])[O-])[C@@H](O)[C@H]1O
EC numbers: 6.2.1.67 (L-alanine--[L-alanyl-carrier protein] ligase)

The same reaction in each source database:
- MetaCyc RXN-21145: L-alanine + a holo [ClbB polyketide synthase] + ATP => an L-alanyl-[ClbB polyketide synthase] + AMP + diphosphate
